Caption: Proposed signaling events involved in PDGF-enhanced matrix contraction. Based on our findings, we propose that upon PDGF-Rβ activation, activation of PKC downstream of PI3K and PLCγ mediates PDGF-induced cofilin dephosphorylation during PDGF-enhanced collagen gel contraction. These findings point to activation of slingshot (SSH) and/or chronophin (CIN) phosphatases downstream of PKC, which requires further investigations.
Paper: PDGF-BB enhances collagen gel contraction through a PI3K-PLCγ-PKC-cofilin pathway. Vahid Reyhani, et al. Sci Rep. 2017;7:8924. PMC5566449, Figure 7
Pathway figure: Proposed signaling events involved in PDGF-enhanced matrix contraction
